Pathway figure: Targeted treatments for fragile X syndrome
Paper: Targeted treatments for fragile X syndrome. Elizabeth Berry-Kravis, et al. J Neurodev Disord. 2011 Sep;3(3):193-210. PMC3261278, F2
Automatic matches of the figure's words to Homo sapiens gene names (unchecked): ARC, PTEN, MTOR, CYFIP1
Automatic matches of the figure's words to Mus musculus gene names (unchecked): Arc, Pten, Mtor, Cyfip1

Caption: Classes of potential overlap in synaptic mechanisms between ASD genes/proteins and pathways involved in FXS: (1) proteins involved in other forms of ASD may be in the signaling cascade for activation of FMRP-regulated translation; (2) FMRP may directly regulate proteins involved in different forms of ASD; and (3) convergence of glutamate and GABA pathway defects in FXS and ASD due to dysregulation of proteins generally important in maintaining inhibitory/excitatory balance and balance of activity in brain glutamate and GABA systems
